Reaction: 4-Amino-4-deoxy-L-arabinose modified core oligosaccharide lipid A (G. metallireducens, variant 1) [side 1] = 4-Amino-4-deoxy-L-arabinose modified core oligosaccharide lipid A (G. metallireducens, variant 1) [side 2]
Mass and charge balanced. Transport between compartments.
Compounds:
- 4-Amino-4-deoxy-L-arabinose modified core oligosaccharide lipid A (G. metallireducens, variant 1) (MNXM146508; biggM:gm1lipa)

The same reaction in each source database:
- BiGG: 4-Amino-4-deoxy-L-arabinose modified core oligosaccharide lipid A (G. metallireducens, variant 1) [model boundary] = 4-Amino-4-deoxy-L-arabinose modified core oligosaccharide lipid A (G. metallireducens, variant 1) [extracellular]

Names: 4-Amino-4-deoxy-L-arabinose modified core oligosaccharide lipid A (G. metallireducens, variant 1) exchange

Source identifiers: BiGG EX_gm1lipa_e
MetaNetX MNXR143000
